Insect hormone biosynthesis

ModelSEED model template for archaea, version 6. Each reaction is followed by the functional roles that bring it into a model.

NADP + 2-trans,6-trans-Farnesol <=> NADPH + H+ + 2-trans,6-trans-Farnesal (rxn02337; conditional)
  requires: farnesol dehydrogenase (EC 1.1.1.216)
H2O + Farnesyldiphosphate => PPi + H+ + Farnesol (rxn11530; conditional)
NADPH + O2 + H+ + Methyl farnesoate => H2O + NADP + Juvenile hormone III (rxn11534; conditional)
H2O + Juvenile hormone III <=> H+ + Methanol + Juvenile hormone III acid (rxn11535; conditional)
S-Adenosyl-L-methionine + Juvenile hormone III acid <=> S-Adenosyl-homocysteine + Juvenile hormone III (rxn11537; conditional)
H2O + Juvenile hormone III <=> (10S)-Juvenile hormone III diol (rxn11539; gapfilling)
H2O + (10S)-Juvenile hormone III diol <=> H+ + Methanol + (10S)-Juvenile hormone III acid diol (rxn11536; conditional)
H2O + Juvenile hormone III acid <=> (10S)-Juvenile hormone III acid diol (rxn11538; gapfilling)
O2 + Ecdysone => H2O2 + 3-Dehydroecdysone (rxn01707; conditional)
NADH + H+ + 3-Dehydroecdysone <=> NAD + 3-Epiecdysone (rxn11526; gapfilling)
NADH + H+ + 3-Dehydroecdysone <=> NAD + Ecdysone (rxn11527; gapfilling)
ATP + (10S)-Juvenile hormone III diol => ADP + (10S)-Juvenile hormone III diol phosphate (rxn11540; gapfilling)